Relations of Homo sapiens PTX3 in Comparative Toxicogenomics Database, through Pathway Commons
Gene-to-gene relations here were derived automatically, often by joining two papers through a shared chemical. They need not mean that one gene acts on the other.

PTX3 has its expression controlled by CGA; ESR2 [PMID 19059307]; FSHB [PMID 21520325]; IL1A; NOG [PMID 27188386]; TNF.
PTX3 has its state changed by TNF.
PTX3 is affected by (-)-demecolcine [PMID 23649840]; (-)-epigallocatechin 3-gallate [PMID 22079256]; 1-fluoro-2,4-dinitrobenzene [PMID 23999411]; 2,2',4,4'-Tetrabromodiphenyl ether [PMID 23146750, 31675489]; 2,4-dibromophenyl 2,4,6-tribromophenyl ether [PMID 31675489]; 2-naphthylamine [PMID 18247414]; 2-palmitoylglycerol [PMID 37199045]; 3,3',5,5'-tetrabromobisphenol A [PMID 31675489]; 3-Nitrobenzanthrone [PMID 34036453]; Arsenic [PMID 16835338, 18414638, 24675094]; Arsenic Trioxide [PMID 27750169]; Bisphenol B [PMID 34186270]; Butylbenzyl phthalate [PMID 37552060]; Copper [PMID 20971185, 24690739]; Dasatinib [PMID 20579391]; Didecyldimethylammonium [PMID 32763356]; FREE Fe [PMID 20368581]; Iron [PMID 20368581]; Manganese [PMID 17175027]; N(alpha)-methyl-L-tryptophan [PMID 31054353]; Nicotine [PMID 18247414]; S-(1,2-dichlorovinyl)-L-cysteine [PMID 35811015]; Selenium [PMID 17293063]; Tanshinone I [PMID 30268796]; Zinc deficiency [PMID 16979875].
PTX3 is affected by aflatoxin B1 [PMID 20106945, 22100608, 27153756]; aldehyde [PMID 25014914]; all-trans-retinoic acid [PMID 21934132, 23724009, 33167477]; anthra[1,9-cd]pyrazol-6(2H)-one [PMID 12832416]; aristolochic acid A [PMID 33212167]; belinostat [PMID 26272509]; benzene [PMID 21147609]; benzo[a]pyrene [PMID 18247414, 20064835, 27901495, 32234424, 34332006, 35870112]; bis(2-ethylhexyl) phthalate [PMID 31163220, 37552060]; bisphenol A [PMID 31675489, 34186270]; bortezomib [PMID 20471514]; butanal [PMID 26079696]; caffeic acid [PMID 19442820]; chromium(6+) [PMID 30690063]; cisplatin [PMID 21858171, 27392435, 27594783]; cobalt dichloride [PMID 19320972, 23052192]; crocidolite asbestos [PMID 25757056]; crotonaldehyde [PMID 20471460]; cyclosporin A [PMID 20106945, 33631201]; decabromodiphenyl ether [PMID 31675489]; dibutyl phthalate [PMID 37552060]; diethyl phthalate [PMID 37552060]; diisobutyl phthalate [PMID 37552060]; diisononyl phthalate [PMID 37552060]; dioxygen [PMID 17175027, 26516004].
PTX3 is affected by disulfiram [PMID 24690739]; dorsomorphin [PMID 27188386]; doxorubicin [PMID 29803840]; entinostat [PMID 26272509, 27188386]; fonofos [PMID 22847954]; gold molecular entity [PMID 34973136]; hexadecanoic acid [PMID 32347412]; isoflavones [PMID 16365062]; lipopolysaccharide [PMID 22235868, 35811015]; lithium chloride [PMID 23527032]; manganese(II) chloride [PMID 17175027]; mercury dibromide [PMID 27188386]; methylisothiazolinone [PMID 31629900]; methylmercury chloride [PMID 28001369]; methylparaben [PMID 31745603]; mono(2-ethylhexyl) phthalate [PMID 36695872]; nickel atom [PMID 12540486, 24768652, 25583101]; p-chloromercuribenzoic acid [PMID 26272509, 27188386]; paracetamol [PMID 29067470]; parathion [PMID 22847954]; pentanal [PMID 26079696]; perfluorononanoic acid [PMID 32588087]; phenylmercury acetate [PMID 26272509, 27188386]; phorbol 13-acetate 12-myristate [PMID 16979875]; piroxicam [PMID 21858171].
PTX3 is affected by poly(ethylene glycol) [PMID 24888373]; potassium chromate [PMID 22079256, 22714537]; progesterone [PMID 21795739]; propanal [PMID 26079696]; protein kinase inhibitor [PMID 28003376]; raloxifene hydrochloride [PMID 19059307]; silicon dioxide [PMID 23806026, 25351596, 25895662]; sodium arsenite [PMID 36089002]; sodium dodecyl sulfate [PMID 31734321]; sodium fluoride [PMID 27750169]; sulforaphane [PMID 26833863]; tamoxifen [PMID 19059307]; terbufos [PMID 22847954]; thapsigargin; trichostatin A [PMID 24935251, 26272509, 27188386]; valproic acid [PMID 17292431, 23179753, 23527032, 24383497, 24935251, 25979313 and 3 more].